MetaCyc pathway class: Fermentation to Butanoate

ModelSEED biochemistry holds 39 reactions in this class.

Broader classes: Fermentation to Short-Chain Fatty Acids; ; Generation of Precursor Metabolite and Energy

Pathways whose reactions all fall in this class (18):
- 4-aminobutanoate degradation V (8 reactions)
- acetate and ATP formation from acetyl-CoA I (2 reactions)
- acetate and ATP formation from acetyl-CoA II (1 reactions)
- acetate formation from acetyl-CoA (succinate) (1 reactions)
- acetyl-CoA fermentation to butanoate II (8 reactions)
- hydrogen production III (2 reactions)
- hydrogen production VIII (2 reactions)
- L-glutamate degradation I (1 reactions)
- L-glutamate degradation V (via hydroxyglutarate) (12 reactions)
- L-glutamate degradation VI (to pyruvate) (4 reactions)
- L-glutamate degradation VII (to butanoate) (15 reactions)
- L-lysine fermentation to acetate and butanoate (11 reactions)
- pyruvate fermentation to acetate I (4 reactions)
- pyruvate fermentation to acetate III (3 reactions)
- pyruvate fermentation to acetate VII (4 reactions)
- pyruvate fermentation to butanoate (9 reactions)
- succinate fermentation to butanoate (8 reactions)
- superpathway of Clostridium acetobutylicum acidogenic fermentation (11 reactions)